A human disease entry

[Genes]
- CHST3 (carbohydrate sulfotransferase 3)

[Pathways]
- Glycosaminoglycan biosynthesis - chondroitin sulfate / dermatan sulfate (hsa00532)

[Networks]
- Glycosaminoglycan biosynthesis (nt06029)

Name of this disease: Spondyloepiphyseal dysplasia with congenital joint dislocations
KEGG disease H00762
Also called: Spondyloepiphyseal dysplasia, Omani type
Category: Congenital malformation

Spondyloepiphyseal dysplasia with congenital joint dislocations (SEDCJD) is also known as SED Omani type. Knees, hip and elbow dislocations are common. Thoracic kyphoscoliosis develops in late childhood. Affected individuals are homozygous for a missense mutation of CHST3 encoding the enzyme chondroitin 6-O-sulfotransferase-1 (C6ST-1).

[Parent group]
- Spondyloepiphyseal dysplasia

[Classification]
- Human diseases in ICD-11 classification > 20 Developmental anomalies > Structural developmental anomalies primarily affecting one body system > Structural developmental anomalies of the skeleton > LB9Z  Structural developmental anomalies of the skeleton, unspecified
- Pathway-based classification of diseases > Glycan/glycoprotein metabolism > nt06029  Glycosaminoglycan biosynthesis

[Cross-references]
- ICD-11: LB9Z
- MeSH: C535789
- OMIM: 143095

[References]
- van Roij MH et al. Spondyloepiphyseal dysplasia, Omani type: further definition of the phenotype. Am J Med Genet A 146A:2376-84 (2008) doi:10.1002/ajmg.a.32482
- Rossi M et al. A new familial case of spondylo-epi-metaphyseal dysplasia with multiple dislocations Hall type (leptodactylic form). Clin Dysmorphol 14:13-8 (2005) doi:10.1097/00019605-200501000-00003
- Hall CM et al. A distinct form of spondyloepimetaphyseal dysplasia with multiple dislocations. J Med Genet 35:566-72 (1998) PMID:9678701
